mono-(2-ethylhexyl)phthalate (part 4 of 5)
Homo sapiens, Comparative Toxicogenomics Database, MeSH C016599

- [Diethylhexyl Phthalate results in increased abundance of mono-(2-ethylhexyl)phthalate] which results in decreased methylation of TESPA1 promoter (PMID 33872906)
- [Diethylhexyl Phthalate results in increased abundance of mono-(2-ethylhexyl)phthalate] which results in increased methylation of TEX29 gene (PMID 33872906)
- [Diethylhexyl Phthalate results in increased abundance of mono-(2-ethylhexyl)phthalate] which results in increased methylation of TEX36-AS1 gene (PMID 33872906)
- [Diethylhexyl Phthalate results in increased abundance of mono-(2-ethylhexyl)phthalate] which results in decreased methylation of TFG promoter (PMID 33872906)
- 4-phenylbutyric acid inhibits the reaction [mono-(2-ethylhexyl)phthalate results in decreased expression of TG protein] (PMID 36005737)
- [Diethylhexyl Phthalate results in increased abundance of mono-(2-ethylhexyl)phthalate] which results in increased methylation of TH gene (PMID 33872906)
- [Diethylhexyl Phthalate results in increased abundance of mono-(2-ethylhexyl)phthalate] which results in decreased methylation of TIAF1 5' UTR (PMID 33872906)
- Acetylcysteine inhibits the reaction [[mono-(2-ethylhexyl)phthalate co-treated with Carbonyl Cyanide m-Chlorophenyl Hydrazone] results in increased degradation of TIMM23 protein] (PMID 33161305)
- [mono-(2-ethylhexyl)phthalate co-treated with Carbonyl Cyanide m-Chlorophenyl Hydrazone] results in increased degradation of TIMM23 protein (PMID 33161305)
- 2-chloro-5-nitrobenzanilide inhibits the reaction [mono-(2-ethylhexyl)phthalate results in increased expression of TIMP1 protein] (PMID 28416457)
- mifobate inhibits the reaction [mono-(2-ethylhexyl)phthalate results in increased expression of TIMP1 protein] (PMID 28416457)
- [Diethylhexyl Phthalate results in increased abundance of mono-(2-ethylhexyl)phthalate] which results in decreased methylation of TLX1 promoter (PMID 33872906)
- [Diethylhexyl Phthalate results in increased abundance of mono-(2-ethylhexyl)phthalate] which results in decreased methylation of TMEM52 5' UTR (PMID 33872906)
- mono-(2-ethylhexyl)phthalate results in decreased expression of and results in increased methylation of TNFSF10 mRNA (PMID 36314267)
- [Diethylhexyl Phthalate results in increased abundance of mono-(2-ethylhexyl)phthalate] which results in increased methylation of TNFSF11 gene (PMID 33872906)
- [Diethylhexyl Phthalate results in increased abundance of mono-(2-ethylhexyl)phthalate] which results in decreased methylation of TNR 5' UTR (PMID 33872906)
- [Diethylhexyl Phthalate results in increased abundance of mono-(2-ethylhexyl)phthalate] which results in increased methylation of TOE1 gene (PMID 33872906)
- Acetylcysteine inhibits the reaction [[mono-(2-ethylhexyl)phthalate co-treated with Carbonyl Cyanide m-Chlorophenyl Hydrazone] results in increased degradation of TOMM20 protein] (PMID 33161305)
- [mono-(2-ethylhexyl)phthalate co-treated with Carbonyl Cyanide m-Chlorophenyl Hydrazone] results in increased degradation of TOMM20 protein (PMID 33161305)
- gingerol inhibits the reaction [mono-(2-ethylhexyl)phthalate results in increased expression of TP53 protein] (PMID 28988496)
- mono-(2-ethylhexyl)phthalate results in increased phosphorylation of and results in increased expression of TP53 protein (PMID 24706461)
- Selenomethionine inhibits the reaction [mono-(2-ethylhexyl)phthalate results in increased activity of TP53 protein] (PMID 21515331)
- Sodium Selenite inhibits the reaction [mono-(2-ethylhexyl)phthalate results in increased activity of TP53 protein] (PMID 21515331)
- TP53 protein results in decreased susceptibility to mono-(2-ethylhexyl)phthalate (PMID 24706461)
- [mono(2-ethyl-5-hydroxyhexyl) phthalate co-treated with mono-(2-ethylhexyl)phthalate co-treated with mono(2-ethyl-5-oxohexyl)phthalate co-treated with 2-ethyl-5-carboxypentyl phthalate co-treated with mono-isobutyl phthalate co-treated with mono-benzyl phthalate co-treated with monobutyl phthalate metabolite co-treated with monoethyl phthalate co-treated with monobutyl phthalate] results in decreased expression of TP53I13 mRNA (PMID 38992643)
- [Diethylhexyl Phthalate results in increased abundance of mono-(2-ethylhexyl)phthalate] which results in increased methylation of TRIM26 gene (PMID 33872906)
- [Diethylhexyl Phthalate results in increased abundance of mono-(2-ethylhexyl)phthalate] which results in decreased methylation of TSLP promoter (PMID 33872906)
- TSPAN6 gene SNP affects the susceptibility to mono-(2-ethylhexyl)phthalate (PMID 25622337)
- [Diethylhexyl Phthalate results in increased abundance of mono-(2-ethylhexyl)phthalate] which results in increased methylation of TTC34 gene (PMID 33872906)
- [Diethylhexyl Phthalate results in increased abundance of mono-(2-ethylhexyl)phthalate] which results in increased methylation of TTC40 gene (PMID 33872906)
- [Diethylhexyl Phthalate results in increased abundance of mono-(2-ethylhexyl)phthalate] which results in increased methylation of TUBGCP3 gene (PMID 33872906)
- [Diethylhexyl Phthalate results in increased abundance of mono-(2-ethylhexyl)phthalate] which results in increased methylation of TXN gene (PMID 33872906)
- [Diethylhexyl Phthalate results in increased abundance of mono-(2-ethylhexyl)phthalate] which results in increased methylation of UBD gene (PMID 33872906)
- [Diethylhexyl Phthalate results in increased abundance of mono-(2-ethylhexyl)phthalate] which results in increased methylation of UBE2F-SCLY gene (PMID 33872906)
- [Diethylhexyl Phthalate results in increased abundance of mono-(2-ethylhexyl)phthalate] which results in increased methylation of UBIAD1 exon (PMID 33872906)
- [Diethylhexyl Phthalate results in increased abundance of mono-(2-ethylhexyl)phthalate] which results in increased methylation of UBTD2 gene (PMID 33872906)
- UGT1A10 protein results in increased glucuronidation of mono-(2-ethylhexyl)phthalate (PMID 27071666)
- UGT1A3 protein results in increased glucuronidation of mono-(2-ethylhexyl)phthalate (PMID 27071666)
- UGT1A7 protein results in increased glucuronidation of mono-(2-ethylhexyl)phthalate (PMID 27071666)
- UGT1A8 protein results in increased glucuronidation of mono-(2-ethylhexyl)phthalate (PMID 27071666)
- UGT1A9 protein results in increased glucuronidation of mono-(2-ethylhexyl)phthalate (PMID 27071666)
- UGT2B4 protein results in increased glucuronidation of mono-(2-ethylhexyl)phthalate (PMID 27071666)
- UGT2B7 protein results in increased glucuronidation of mono-(2-ethylhexyl)phthalate (PMID 27071666)
- [Diethylhexyl Phthalate results in increased abundance of mono-(2-ethylhexyl)phthalate] which results in increased methylation of USP3 gene (PMID 33872906)
- [Diethylhexyl Phthalate results in increased abundance of mono-(2-ethylhexyl)phthalate] which results in decreased methylation of VAMP2 gene (PMID 33872906)
- [Diethylhexyl Phthalate results in increased abundance of mono-(2-ethylhexyl)phthalate] which results in increased methylation of VARS gene (PMID 33872906)
- Acetylcysteine inhibits the reaction [[mono-(2-ethylhexyl)phthalate co-treated with Carbonyl Cyanide m-Chlorophenyl Hydrazone] results in increased degradation of VDAC1 protein] (PMID 33161305)
- [mono-(2-ethylhexyl)phthalate co-treated with Carbonyl Cyanide m-Chlorophenyl Hydrazone] results in increased degradation of VDAC1 protein (PMID 33161305)
- [mono-(2-ethylhexyl)phthalate co-treated with Troglitazone] results in increased secretion of VEGFA protein (PMID 20453712)
- [Diethylhexyl Phthalate results in increased abundance of mono-(2-ethylhexyl)phthalate] which results in decreased methylation of VPS37C 5' UTR (PMID 33872906)
- [Diethylhexyl Phthalate results in increased abundance of mono-(2-ethylhexyl)phthalate] which results in increased methylation of VPS53 gene (PMID 33872906)
- [Diethylhexyl Phthalate results in increased abundance of mono-(2-ethylhexyl)phthalate] which results in decreased methylation of WDR63 promoter (PMID 33872906)
- [Diethylhexyl Phthalate results in increased abundance of mono-(2-ethylhexyl)phthalate] which results in increased methylation of WNK2 gene (PMID 33872906)
- mono-(2-ethylhexyl)phthalate results in increased expression of and results in decreased phosphorylation of and results in increased activity of and affects the localization of and results in increased stability of YAP1 protein (PMID 31351048)
- [Diethylhexyl Phthalate results in increased abundance of mono-(2-ethylhexyl)phthalate] which results in decreased methylation of YTHDF1 promoter (PMID 33872906)
- [Diethylhexyl Phthalate results in increased abundance of mono-(2-ethylhexyl)phthalate] which results in increased methylation of YY1P2 gene (PMID 33872906)
- [Diethylhexyl Phthalate results in increased abundance of mono-(2-ethylhexyl)phthalate] which results in decreased methylation of ZC3H10 promoter (PMID 33872906)
- [Diethylhexyl Phthalate results in increased abundance of mono-(2-ethylhexyl)phthalate] which results in increased methylation of ZC3H7B gene (PMID 33872906)
- [Diethylhexyl Phthalate results in increased abundance of mono-(2-ethylhexyl)phthalate] which results in decreased methylation of ZNF114 5' UTR (PMID 33872906)
- [Diethylhexyl Phthalate results in increased abundance of mono-(2-ethylhexyl)phthalate] which results in decreased methylation of ZNF492 promoter (PMID 33872906)
- [Diethylhexyl Phthalate results in increased abundance of mono-(2-ethylhexyl)phthalate] which results in increased methylation of ZNF502 gene (PMID 33872906)
- [Diethylhexyl Phthalate results in increased abundance of mono-(2-ethylhexyl)phthalate] which results in decreased methylation of ZNF618 gene (PMID 33872906)
- [Diethylhexyl Phthalate results in increased abundance of mono-(2-ethylhexyl)phthalate] which results in decreased methylation of ZNF644 5' UTR (PMID 33872906)
- [Diethylhexyl Phthalate results in increased abundance of mono-(2-ethylhexyl)phthalate] which results in increased methylation of ZNF704 gene (PMID 33872906)
- [Diethylhexyl Phthalate results in increased abundance of mono-(2-ethylhexyl)phthalate] which results in decreased methylation of ZNF721 5' UTR (PMID 33872906)
- [Diethylhexyl Phthalate results in increased abundance of mono-(2-ethylhexyl)phthalate] which results in increased methylation of ZNF91 gene (PMID 33872906)

Effects on cell and tissue processes:
- mono-(2-ethylhexyl)phthalate results in decreased activation of protein kinase B activity, in Hep G2 Cells (PMID 31228551)
- [mono-(2-ethylhexyl)phthalate results in decreased activity of INS protein] which results in decreased activation of protein kinase B activity, in Hep G2 Cells (PMID 31228551)
- RBP4 protein promotes the reaction [mono-(2-ethylhexyl)phthalate results in decreased activation of protein kinase B activity], in Hep G2 Cells (PMID 31228551)
- RBP4 protein promotes the reaction [[mono-(2-ethylhexyl)phthalate results in decreased activity of INS protein] which results in decreased activation of protein kinase B activity], in Hep G2 Cells (PMID 31228551)
- mono-(2-ethylhexyl)phthalate affects amino acid metabolic process, in Adipocytes (PMID 22017230)
- [mono-(2-ethylhexyl)phthalate affects amino acid metabolic process] which results in decreased abundance of Glutamine, in Adipocytes (PMID 22017230)
- [mono-(2-ethylhexyl)phthalate affects amino acid metabolic process] which results in decreased abundance of Phenylalanine, in Adipocytes (PMID 22017230)
- [mono-(2-ethylhexyl)phthalate affects amino acid metabolic process] which results in decreased abundance of Tyrosine, in Adipocytes (PMID 22017230)
- [mono-(2-ethylhexyl)phthalate affects amino acid metabolic process] which results in decreased abundance of Valine, in Adipocytes (PMID 22017230)
- [mono-(2-ethylhexyl)phthalate affects amino acid metabolic process] which results in increased abundance of Aspartic Acid, in Adipocytes (PMID 22017230)
- benzyloxycarbonyl-valyl-alanyl-aspartic acid analog inhibits the reaction [mono-(2-ethylhexyl)phthalate results in increased apoptotic process], in Liver, Cell Line (PMID 24706461)
- FAS protein inhibits the reaction [mono-(2-ethylhexyl)phthalate results in increased apoptotic process], in Liver, Cell Line (PMID 24706461)
- mono-(2-ethylhexyl)phthalate results in decreased apoptotic process, in Neutrophils (PMID 20453712)
- mono-(2-ethylhexyl)phthalate results in increased apoptotic process, in Liver, Cell Line (PMID 24706461)
- mono-(2-ethylhexyl)phthalate results in increased apoptotic process, in Placenta, Cell Line, Transformed (PMID 26597031)
- mono-(2-ethylhexyl)phthalate results in increased apoptotic process, in Placenta, Trophoblasts, Cells, Cultured (PMID 30810372)
- mono-(2-ethylhexyl)phthalate results in increased apoptotic process, in Human Umbilical Vein Endothelial Cells (PMID 24836450)
- TP53 mutant form promotes the reaction [mono-(2-ethylhexyl)phthalate results in increased apoptotic process], in Liver, Cell Line (PMID 24706461)
- [Troglitazone co-treated with mono-(2-ethylhexyl)phthalate] results in increased apoptotic process, in Neutrophils (PMID 20453712)
- mono-(2-ethylhexyl)phthalate results in decreased ATP biosynthetic process, in Liver, Cell Line (PMID 24706461)
- mono-(2-ethylhexyl)phthalate affects cAMP transport, in Thyroid Gland, Cells, Cultured (PMID 26985823)
- [mono-(2-ethylhexyl)phthalate affects cAMP transport] which results in decreased secretion of Cyclic AMP, in Thyroid Gland, Cells, Cultured (PMID 26985823)
- mono-(2-ethylhexyl)phthalate results in decreased cap-dependent translational initiation, in HEK293 Cells (PMID 27992464)
- mono-(2-ethylhexyl)phthalate results in increased cap-dependent translational initiation, in HT29 Cells (PMID 27992464)
- mono-(2-ethylhexyl)phthalate results in decreased cap-independent translational initiation of linear mRNA, in HEK293 Cells (PMID 27992464)
- mono-(2-ethylhexyl)phthalate affects cell adhesion, in Embryonic Structures, Testis, Cell Line, Tumor (PMID 22321834)
- ESR1 protein affects the reaction [mono-(2-ethylhexyl)phthalate results in increased cell chemotaxis], in Neurons, Cell Line, Tumor (PMID 33631300)
- mono-(2-ethylhexyl)phthalate results in increased cell chemotaxis, in Neurons, Cell Line, Tumor (PMID 33631300)
- mono-(2-ethylhexyl)phthalate results in increased cell chemotaxis, in Neutrophils (PMID 20453712)
- Troglitazone inhibits the reaction [mono-(2-ethylhexyl)phthalate results in increased cell chemotaxis], in Neutrophils (PMID 20453712)
- mono-(2-ethylhexyl)phthalate results in increased cell death, in Thyroid Gland, Cells, Cultured (PMID 26985823)
- mono-(2-ethylhexyl)phthalate results in decreased cell differentiation, in Placenta, Trophoblasts, Cells, Cultured (PMID 30810372)
- mono-(2-ethylhexyl)phthalate affects cell differentiation involved in embryonic placenta development, in Placenta, Trophoblasts, Cells, Cultured (PMID 30810372)
- mono-(2-ethylhexyl)phthalate results in decreased cell growth, in Placenta, Trophoblasts, Cells, Cultured (PMID 30810372)
- 3-(4-methylphenylsulfonyl)-2-propenenitrile inhibits the reaction [mono-(2-ethylhexyl)phthalate results in increased cell migration], in Kidney, Cell Line, Tumor (PMID 28390675)
- ESR1 protein affects the reaction [mono-(2-ethylhexyl)phthalate results in increased cell migration], in Neurons, Cell Line, Tumor (PMID 33631300)
- MMP2 protein affects the reaction [mono-(2-ethylhexyl)phthalate results in increased cell migration], in Kidney, Cell Line, Tumor (PMID 28390675)
- MMP9 protein affects the reaction [mono-(2-ethylhexyl)phthalate results in increased cell migration], in Kidney, Cell Line, Tumor (PMID 28390675)
- [mono-(2-ethylhexyl)phthalate co-treated with bisphenol A] results in increased cell migration, in Thyroid Gland, Cell Line, Tumor (PMID 34910997)
- mono-(2-ethylhexyl)phthalate results in increased cell migration, in Kidney, Cell Line, Tumor (PMID 28390675)
- mono-(2-ethylhexyl)phthalate results in increased cell migration, in Neurons, Cell Line, Tumor (PMID 33631300)
- mono-(2-ethylhexyl)phthalate results in decreased cell population proliferation, in Liver, Cell Line (PMID 24706461)
- mono-(2-ethylhexyl)phthalate results in decreased cell population proliferation, in Placenta, Cell Line, Transformed (PMID 26597031)
- mono-(2-ethylhexyl)phthalate results in decreased cell population proliferation, in Cell Line, Tumor (PMID 22205965)
- mono-(2-ethylhexyl)phthalate results in increased cell population proliferation, in Tongue, Cell Line, Tumor (PMID 30858031)
- mono-(2-ethylhexyl)phthalate results in decreased cell redox homeostasis, in Kidney Tubules, Proximal, Cell Line (PMID 36696656)
- zinc protoporphyrin inhibits the reaction [mono-(2-ethylhexyl)phthalate results in decreased cell redox homeostasis], in Kidney Tubules, Proximal, Cell Line (PMID 36696656)
- mono-(2-ethylhexyl)phthalate results in decreased cellular glucose homeostasis, in Hep G2 Cells (PMID 36438553)
- mono-(2-ethylhexyl)phthalate affects cellular metabolic process, in Thyroid Gland, Cell Line, Tumor (PMID 34910997)
- mono-(2-ethylhexyl)phthalate affects cellular metabolic process, in Thyroid Gland, Cell Line (PMID 34910997)
- mono-(2-ethylhexyl)phthalate results in decreased cellular metabolic process, in HEK293 Cells (PMID 35510228)
- mono-(2-ethylhexyl)phthalate results in decreased cellular metabolic process, in Human Umbilical Vein Endothelial Cells (PMID 24836450)
- mono-(2-ethylhexyl)phthalate results in increased cellular metabolic process, in Neurons, Cell Line, Tumor (PMID 33631300)
- Quercetin inhibits the reaction [mono-(2-ethylhexyl)phthalate results in decreased cellular metabolic process], in HEK293 Cells (PMID 35510228)
- gingerol inhibits the reaction [mono-(2-ethylhexyl)phthalate results in increased cellular response to DNA damage stimulus], in Human Umbilical Vein Endothelial Cells (PMID 28988496)
- mono-(2-ethylhexyl)phthalate results in increased cellular response to DNA damage stimulus, in Human Umbilical Vein Endothelial Cells (PMID 28988496)
- [[Diethylhexyl Phthalate results in increased abundance of mono-(2-ethylhexyl)phthalate] which results in increased cellular response to oxidative stress] which results in increased abundance of 8-Hydroxy-2'-Deoxyguanosine, in Urine (PMID 38503103)
- mono-(2-ethylhexyl)phthalate results in decreased cellular zinc ion homeostasis, in Brain, Neural Stem Cells, Cell Line, Tumor (PMID 35841924)
- mono-(2-ethylhexyl)phthalate affects creatine metabolic process, in Adipocytes (PMID 22017230)
- [mono-(2-ethylhexyl)phthalate affects creatine metabolic process] which results in increased abundance of Creatine, in Adipocytes (PMID 22017230)
- mono-(2-ethylhexyl)phthalate results in increased detection of oxidative stress, in HEK293 Cells (PMID 35510228)
- [mono-(2-ethylhexyl)phthalate results in increased detection of oxidative stress] which results in decreased abundance of Glutathione, in HEK293 Cells (PMID 35510228)
- [mono-(2-ethylhexyl)phthalate results in increased detection of oxidative stress] which results in increased abundance of Malondialdehyde, in HEK293 Cells (PMID 35510228)
- [mono-(2-ethylhexyl)phthalate results in increased detection of oxidative stress] which results in increased abundance of Reactive Oxygen Species, in HEK293 Cells (PMID 35510228)
- Quercetin inhibits the reaction [mono-(2-ethylhexyl)phthalate results in increased detection of oxidative stress], in HEK293 Cells (PMID 35510228)
- Quercetin inhibits the reaction [[mono-(2-ethylhexyl)phthalate results in increased detection of oxidative stress] which results in decreased abundance of Glutathione], in HEK293 Cells (PMID 35510228)
- Quercetin inhibits the reaction [[mono-(2-ethylhexyl)phthalate results in increased detection of oxidative stress] which results in increased abundance of Malondialdehyde], in HEK293 Cells (PMID 35510228)
- Quercetin inhibits the reaction [[mono-(2-ethylhexyl)phthalate results in increased detection of oxidative stress] which results in increased abundance of Reactive Oxygen Species], in HEK293 Cells (PMID 35510228)
- [mono-(2-ethylhexyl)phthalate affects diacylglycerol metabolic process] which affects the abundance of Diglycerides, in Plasma (PMID 35075242)
- mono-(2-ethylhexyl)phthalate results in decreased DNA methylation on cytosine, in Prostate, Cell Line, Tumor (PMID 29081338)
- [[Diethylhexyl Phthalate results in increased abundance of mono-(2-ethylhexyl)phthalate] which affects DNA methylation on cytosine within a CG sequence] which affects epigenetic regulation of gene expression, in Umbilical Cord, Fetal Blood (PMID 33872906)
- mono-(2-ethylhexyl)phthalate affects DNA-templated transcription, in Embryonic Structures, Testis, Cell Line, Tumor (PMID 22321834)
- mono-(2-ethylhexyl)phthalate affects ethanolamine metabolic process, in Adipocytes (PMID 22017230)
- [mono-(2-ethylhexyl)phthalate affects ethanolamine metabolic process] which results in increased abundance of Choline, in Adipocytes (PMID 22017230)
- [mono-(2-ethylhexyl)phthalate affects ethanolamine metabolic process] which results in increased abundance of phosphorylethanolamine, in Adipocytes (PMID 22017230)
- mono-(2-ethylhexyl)phthalate affects ether lipid biosynthetic process, in Placenta, Trophoblasts, Cells, Cultured (PMID 30810372)
- mono-(2-ethylhexyl)phthalate affects fatty acid metabolic process, in Adipocytes (PMID 22017230)
- [mono-(2-ethylhexyl)phthalate affects fatty acid metabolic process] which results in decreased secretion of Fatty Acids, Nonesterified, in Adipocytes (PMID 22017230)
- mono-(2-ethylhexyl)phthalate results in decreased glucose homeostasis, in Hep G2 Cells (PMID 31228551)
- [mono-(2-ethylhexyl)phthalate results in decreased glucose homeostasis] which results in decreased abundance of Glycogen, in Hep G2 Cells (PMID 31228551)
- [mono-(2-ethylhexyl)phthalate results in decreased glucose homeostasis] which results in increased chemical synthesis of and results in increased abundance of Glucose, in Hep G2 Cells (PMID 31228551)
- RBP4 protein promotes the reaction [mono-(2-ethylhexyl)phthalate results in decreased glucose homeostasis], in Hep G2 Cells (PMID 31228551)
- RBP4 protein promotes the reaction [[mono-(2-ethylhexyl)phthalate results in decreased glucose homeostasis] which results in decreased abundance of Glycogen], in Hep G2 Cells (PMID 31228551)
- RBP4 protein promotes the reaction [[mono-(2-ethylhexyl)phthalate results in decreased glucose homeostasis] which results in increased chemical synthesis of and results in increased abundance of Glucose], in Hep G2 Cells (PMID 31228551)
- gingerol inhibits the reaction [[mono-(2-ethylhexyl)phthalate affects glutathione metabolic process] which results in decreased abundance of Glutathione], in Human Umbilical Vein Endothelial Cells, Intracellular Space (PMID 28988496)
- mono-(2-ethylhexyl)phthalate affects glutathione metabolic process, in Human Umbilical Vein Endothelial Cells, Intracellular Space (PMID 28988496)
- mono-(2-ethylhexyl)phthalate affects glutathione metabolic process, in Pancreas, Insulin-Secreting Cells, Cell Line (PMID 38048874)
- mono-(2-ethylhexyl)phthalate affects glutathione metabolic process, in Human Umbilical Vein Endothelial Cells (PMID 24836450)
- [mono-(2-ethylhexyl)phthalate affects glutathione metabolic process] which results in decreased abundance of Glutathione, in Human Umbilical Vein Endothelial Cells, Intracellular Space (PMID 28988496)
- [mono-(2-ethylhexyl)phthalate affects glutathione metabolic process] which results in decreased abundance of Glutathione, in Human Umbilical Vein Endothelial Cells (PMID 24836450)
- mono-(2-ethylhexyl)phthalate results in decreased glutathione peroxidase activity, in Liver, Cell Line (PMID 24706461)
- mono-(2-ethylhexyl)phthalate affects glycerolipid biosynthetic process, in Placenta, Trophoblasts, Cells, Cultured (PMID 30810372)
- [mono-(2-ethylhexyl)phthalate affects glycerolipid biosynthetic process] which affects the abundance of Diglycerides, in Placenta, Trophoblasts, Cells, Cultured (PMID 30810372)
- [mono-(2-ethylhexyl)phthalate affects glycerolipid biosynthetic process] which affects the abundance of Fatty Acids, in Placenta, Trophoblasts, Cells, Cultured (PMID 30810372)
- [mono-(2-ethylhexyl)phthalate affects glycerolipid biosynthetic process] which affects the abundance of Monoglycerides, in Placenta, Trophoblasts, Cells, Cultured (PMID 30810372)
- mono-(2-ethylhexyl)phthalate affects glycerophospholipid biosynthetic process, in Placenta, Trophoblasts, Cells, Cultured (PMID 30810372)
- [mono-(2-ethylhexyl)phthalate affects glycerophospholipid biosynthetic process] which affects the abundance of Lysophosphatidylcholines, in Placenta, Trophoblasts, Cells, Cultured (PMID 30810372)
- [mono-(2-ethylhexyl)phthalate affects glycerophospholipid biosynthetic process] which affects the abundance of lysophosphatidylethanolamine, in Placenta, Trophoblasts, Cells, Cultured (PMID 30810372)
- [mono-(2-ethylhexyl)phthalate affects glycerophospholipid biosynthetic process] which affects the abundance of lysophosphatidylglycerol, in Placenta, Trophoblasts, Cells, Cultured (PMID 30810372)
- [mono-(2-ethylhexyl)phthalate affects glycerophospholipid biosynthetic process] which affects the abundance of Lysophospholipids, in Placenta, Trophoblasts, Cells, Cultured (PMID 30810372)
- [mono-(2-ethylhexyl)phthalate affects glycerophospholipid biosynthetic process] which affects the abundance of Phosphatidic Acids, in Placenta, Trophoblasts, Cells, Cultured (PMID 30810372)
- [mono-(2-ethylhexyl)phthalate affects glycerophospholipid biosynthetic process] which affects the abundance of Phosphatidylcholines, in Placenta, Trophoblasts, Cells, Cultured (PMID 30810372)
- [mono-(2-ethylhexyl)phthalate affects glycerophospholipid biosynthetic process] which affects the abundance of Phosphatidylethanolamines, in Placenta, Trophoblasts, Cells, Cultured (PMID 30810372)
- [mono-(2-ethylhexyl)phthalate affects glycerophospholipid biosynthetic process] which affects the abundance of Phosphatidylglycerols, in Placenta, Trophoblasts, Cells, Cultured (PMID 30810372)
- [mono-(2-ethylhexyl)phthalate affects glycerophospholipid biosynthetic process] which affects the abundance of Phosphatidylserines, in Placenta, Trophoblasts, Cells, Cultured (PMID 30810372)
- [[Endocrine Disruptors results in increased abundance of mono-(2-ethylhexyl)phthalate] which affects the methylation of LOXL3 gene] which affects hemoglobin metabolic process, in Blood (PMID 32916427)
- 2-methyl-2H-pyrazole-3-carboxylic acid (2-methyl-4-o-tolylazophenyl)amide inhibits the reaction [mono-(2-ethylhexyl)phthalate results in increased histone H3 acetylation], in A549 Cells (PMID 37545493)
- mono-(2-ethylhexyl)phthalate results in increased histone H3 acetylation, in A549 Cells (PMID 37545493)
- mono-(2-ethylhexyl)phthalate results in increased histone H3-K36 trimethylation, in Lung, A549 Cells (PMID 37611859)
- mono-(2-ethylhexyl)phthalate results in increased histone H3-K36 trimethylation, in A549 Cells (PMID 37545493)
- mono-(2-ethylhexyl)phthalate results in increased histone H3-K4 acetylation, in Lung, A549 Cells (PMID 37611859)
- mono-(2-ethylhexyl)phthalate results in increased histone H3-K4 trimethylation, in Lung, A549 Cells (PMID 37611859)
- mono-(2-ethylhexyl)phthalate results in increased histone H3-K4 trimethylation, in A549 Cells (PMID 37545493)
- mono-(2-ethylhexyl)phthalate results in increased histone H3-K79 methylation, in Lung, A549 Cells (PMID 37611859)
- mono-(2-ethylhexyl)phthalate results in increased histone H3-K79 methylation, in A549 Cells (PMID 37545493)
- [bisphenol A co-treated with mono-(2-ethylhexyl)phthalate co-treated with tubastatin A] results in increased histone H3-K9 acetylation, in Thyroid Gland, Cell Line, Tumor (PMID 34910997)
- [mono-(2-ethylhexyl)phthalate co-treated with tubastatin A] results in increased histone H3-K9 acetylation, in Thyroid Gland, Cell Line, Tumor (PMID 34910997)
- 2-methyl-2H-pyrazole-3-carboxylic acid (2-methyl-4-o-tolylazophenyl)amide inhibits the reaction [mono-(2-ethylhexyl)phthalate results in increased histone H4 acetylation], in A549 Cells (PMID 37545493)
- mono-(2-ethylhexyl)phthalate results in increased histone H4 acetylation, in A549 Cells (PMID 37545493)
- mono-(2-ethylhexyl)phthalate affects hydrogen peroxide metabolic process, in Neutrophils (PMID 20453712)
- [mono-(2-ethylhexyl)phthalate affects hydrogen peroxide metabolic process] which results in increased abundance of Hydrogen Peroxide, in Neutrophils (PMID 20453712)
- Troglitazone inhibits the reaction [[mono-(2-ethylhexyl)phthalate affects hydrogen peroxide metabolic process] which results in increased abundance of Hydrogen Peroxide], in Neutrophils (PMID 20453712)
- mono-(2-ethylhexyl)phthalate promotes the reaction [HMOX1 protein results in increased iron import into cell], in Kidney Tubules, Proximal, Cell Line (PMID 36696656)
